# kaempferol 3-O-beta-D-galactosyltransferase
KEGG ortholog K13269
EC: 2.4.1.234

Reactions catalysed
- Kaempferol + UDP-alpha-D-galactose <=> Kaempferol-3-O-galactoside + UDP (R06808)

Pathways
- Flavone and flavonol biosynthesis (map00944)
- Biosynthesis of secondary metabolites (map01110)

Functional classification
- Enzymes > 2. Transferases > 2.4  Glycosyltransferases > 2.4.1  Hexosyltransferases > 2.4.1.234  kaempferol 3-O-galactosyltransferase
- Glycosyltransferase reactions [br08203.html] > Galactosyltransferase reactions

Cross-references
- GO: 0033834
- CAZy: GT1

References
- Miller KD et al. Purification, cloning, and heterologous expression of a catalytically efficient flavonol 3-O-galactosyltransferase expressed in the male gametophyte of Petunia hybrida. J Biol Chem 274:34011-9 (1999) doi:10.1074/jbc.274.48.34011
